EC 1.17.99.11: 3-oxo-DELTA1-steroid hydratase/dehydrogenase (BRENDA)
Synonyms: 1-testosterone hydratase/dehydrogenase, ACG33_03370, ACG33_03375, ACG33_03390, atcABC

Protein in Steroidobacter denitrificans: A0A127F6U7, A0A127F985, A0A127F9C1 (A0A127F6U7: AtcA, A0A127F985: AtcB,A0A127F9C1: AtcC) [Yang 2016]
Natural substrates and products in Steroidobacter denitrificans: 1-testosterone + H2O + acceptor -> 1,17-dihydroxy-androstan-3-one + reduced acceptor (the enzyme is involved in the anaerobic degradation of steroid A-ring) [Yang 2016]
Substrates and products in Steroidobacter denitrificans: 1-dehydrotestosterone + H2O + 2,6-dichlorophenolindophenol -> ? + reduced 2,6-dichlorophenolindophenol (at about 10% of the activity as compared to 1-testosterone) [Yang 2016]; 1-testosterone + H2O + 2,6-dichlorophenolindophenol -> 1,17-dihydroxy-androstan-3-one + reduced 2,6-dichlorophenolindophenol [Yang 2016]; 2-octenal + 2,6-dichlorophenolindophenol -> ? + reduced 2,6-dichlorophenolindophenol (at about 20% of the activity as compared to 1-testosterone) [Yang 2016]; a 3-oxo-DELTA1-steroid + H2O + acceptor -> a steroid 1,3-dione + reduced acceptor (overall reaction. The enzyme is specific to 3-oxo-DELTA1-steroids such as androsta-1-ene-3,17-dione and DELTA1-dihydrotestosterone and does not act on 3-oxo-DELTA4-steroids) [Yang 2016]; androsta-1-ene-3,17-dione + H2O + 2,6-dichlorophenolindophenol -> ? + reduced 2,6-dichlorophenolindophenol (at about 70% of the activity as compared to 1-testosterone) [Yang 2016]
Metals and ions in Steroidobacter denitrificans: Mo2+ (a molybdenum enzyme) [Yang 2016]
KM in Steroidobacter denitrificans: 0.052 mM for 1-testosterone (pH 7.5, 30°C) [Yang 2016]
Function in Steroidobacter denitrificans: physiological function (the enzyme is involved in the anaerobic degradation of steroid A-ring) [Yang 2016]
Subunits in Steroidobacter denitrificans: x * 85000 (large protein AtcA) + x * 30000 (medium protein AtcB) + x * 18000 (small protein AtcC), SDS-PAGE [Yang 2016]
pH optimum in Steroidobacter denitrificans: 6.5 [Yang 2016]
pH range in Steroidobacter denitrificans: 5.5-8 (pH 5.5: about 30% of maximal activity, pH 8-0: about 50% of maximal activity) [Yang 2016]
Application in Steroidobacter denitrificans: analysis (the substrate preference of AtcABC enables the application of atcABC genes as molecular biomarkers to assess anaerobic androgen biodegradation in the environment) [Yang 2016]
Names used in Steroidobacter denitrificans: 1-testosterone hydratase/dehydrogenase [Yang 2016]; ACG33_03370 (gene name, small protein AtcC) [Yang 2016]; ACG33_03375 (gene name, medium protein AtcB) [Yang 2016]; ACG33_03390 (gene name, large protein AtcA) [Yang 2016]; atcABC [Yang 2016]

Protein in Steroidobacter denitrificans DSM 18526: A0A127F6U7, A0A127F985, A0A127F9C1 (A0A127F6U7: AtcA, A0A127F985: AtcB,A0A127F9C1: AtcC) [Yang 2016]
Natural substrates and products in Steroidobacter denitrificans DSM 18526: 1-testosterone + H2O + acceptor -> 1,17-dihydroxy-androstan-3-one + reduced acceptor (the enzyme is involved in the anaerobic degradation of steroid A-ring) [Yang 2016]
Substrates and products in Steroidobacter denitrificans DSM 18526: 1-dehydrotestosterone + H2O + 2,6-dichlorophenolindophenol -> ? + reduced 2,6-dichlorophenolindophenol (at about 10% of the activity as compared to 1-testosterone) [Yang 2016]; 1-testosterone + H2O + 2,6-dichlorophenolindophenol -> 1,17-dihydroxy-androstan-3-one + reduced 2,6-dichlorophenolindophenol [Yang 2016]; 2-octenal + 2,6-dichlorophenolindophenol -> ? + reduced 2,6-dichlorophenolindophenol (at about 20% of the activity as compared to 1-testosterone) [Yang 2016]; a 3-oxo-DELTA1-steroid + H2O + acceptor -> a steroid 1,3-dione + reduced acceptor (overall reaction. The enzyme is specific to 3-oxo-DELTA1-steroids such as androsta-1-ene-3,17-dione and DELTA1-dihydrotestosterone and does not act on 3-oxo-DELTA4-steroids) [Yang 2016]

References:
[Yang 2016] Yang, F.; Chen, Y.; Tang, S.; Yu, C.; Wang, P.; Ismail, W.; Wang, C.; Ding, J.; Yang, C.; Yang, C.; Chiang, Y. Integrated multi-omics analyses reveal the biochemical mechanisms and phylogenetic relevance of anaerobic androgen biodegradation in the environment (2016), ISME J., 10, 1967-1983 .